N5-Acyl-L-ornithine ester
KEGG compound C03625

[Properties]
Formula: C6H10N2O3R2

[Reactions]
N5-Acyl-L-ornithine ester + H2O <=> N5-Acyl-L-ornithine + Alcohol (R04070, EC 3.1.1.48)

[Comment]
Generic compound in reaction hierarchy

[Cross-references]
PubChem: 6409
